Reaction: Sulfoacetaldehyde + NAD+ + CoA <=> Sulfoacetyl-CoA + NADH + H+
KEGG reaction R13565

Equation:
Sulfoacetaldehyde + NAD+ + CoA <=> Sulfoacetyl-CoA + NADH + H+

Compounds:
- NAD+ (C00003, C21H28N7O14P2)
- NADH (C00004, C21H29N7O14P2)
- CoA (C00010, C21H36N7O16P3S)
- H+ (C00080, H)
- Sulfoacetaldehyde (C00593, C2H4O4S)
- Sulfoacetyl-CoA (C19685, C23H38N7O20P3S2)

Orthologs:
- sulfoacetaldehyde dehydrogenase (sqwD, K28647)
